MNXR173934: CMP-Neu5Ac hydroxylase

Reaction: CMP-N-acetyl-beta-neuraminate (MNXM1103953) + 2 FERROCYTOCHROME-B5 (MNXM726613) + O2 (MNXM735438) = CMP-N-glycoloyl-beta-neuraminate (MNXM1104124) + 2 FERRICYTOCHROME-B5 (MNXM726595) + H2O (WATER)
Not balanced or not checked.
Compounds:
- CMP-N-acetyl-beta-neuraminate (MNXM1103953; chebi:57812), C20H29N4O16P, charge -2, SMILES CC(=O)N[C@H]1[C@H]([C@H](O)[C@H](O)CO)O[C@](OP(=O)([O-])OC[C@H]2O[C@@H](N3C=CC(N)=NC3=O)[C@H](O)[C@@H]2O)(C(=O)[O-])C[C@@H]1O
- FERROCYTOCHROME-B5 (MNXM726613; seedM:cpd27031), C34H30FeN4O4*, charge -2, SMILES [*][Fe-2]123N4C5=CC6=C(C=C)C(C)=C(C=C7C(C)=C(CCC(=O)[O-])C(=[N+]71)[CH+]C1=C(CCC(=O)[O-])C(C)=C(C=C4C(C=C)=C5C)N12)N63
- O2 (MNXM735438; chebi:15379), O2, charge 0, SMILES O=O
- CMP-N-glycoloyl-beta-neuraminate (MNXM1104124; chebi:58376), C20H29N4O17P, charge -2, SMILES NC1=NC(=O)N([C@@H]2O[C@H](COP(=O)([O-])O[C@@]3(C(=O)[O-])C[C@H](O)[C@@H](NC(=O)CO)[C@H]([C@H](O)[C@H](O)CO)O3)[C@@H](O)[C@H]2O)C=C1
- FERRICYTOCHROME-B5 (MNXM726595; seedM:cpd27029), C34H30FeN4O4*, charge -1, SMILES [*][Fe-]123N4C5=CC6=C(C=C)C(C)=C(C=C7C(C)=C(CCC(=O)[O-])C(=[N+]71)[CH+]C1=C(CCC(=O)[O-])C(C)=C(C=C4C(C=C)=C5C)N12)N63
- H2O (WATER; mnx:WATER), H2O, charge 0, SMILES [H]O[H]
EC numbers: 1.14.18.2 (CMP-N-acetylneuraminate monooxygenase)

The same reaction in each source database:
- ModelSEED rxn17117 (CMP-Neu5Ac hydroxylase; 1.14.18.2-RXN.c; CMP-N-acetylneuraminate monooxygenase; CMP-N-acetylneuraminate,ferrocytochrome-b5:oxygen oxidoreductase (N-acetyl-hydroxylating); CMP-N-acetylneuraminic acid hydroxylase; N-acetylneuraminate monooxygenase; N-acetylneuraminic monooxygenase; cytidine monophosphoacetylneuraminate monooxygenase; cytidine-5'-monophosphate-N-acetylneuraminic acid hydroxylase): O2 + 2 H+ + CMP-N-acetylneuraminate + 2 FERROCYTOCHROME-B5 = H2O + CMP-NeuNGc + 2 FERRICYTOCHROME-B5
